Pathway: N(7)-methylguanine-tRNA biosynthesis
Organism: Streptococcus pneumoniae serotype 2 (strain D39 / NCTC 7466)

Class: tRNA modification

Member: tRNA (guanine-N(7)-)-methyltransferase, gene trmB (SPD_0477), UniProt Q04LW5, EC 2.1.1.33
  guanosine(46) in tRNA + S-adenosyl-L-methionine = N(7)-methylguanosine(46) in tRNA + S-adenosyl-L-homocysteine [RHEA:42708]
  Function: Catalyzes the formation of N(7)-methylguanine at position 46 (m7G46) in tRNA.
  Evidence for the pathway: by sequence model
